Acetyl-CoA biosynthesis in Mycolicibacterium paratuberculosis (strain ATCC BAA-968 / K-10) (Mycobacterium paratuberculosis)

Class: Metabolic intermediate biosynthesis

Sub-pathway: acetyl-CoA from acetate
Step 1 of 2: Acetate kinase, gene ackA (MAP_3886), UniProt Q73T33, EC 2.7.2.1
  acetate + ATP = acetyl phosphate + ADP [RHEA:11352]
  Cofactors: Mg(2+), Mn(2+)
  Location: Cytoplasm
  Evidence for the pathway: by sequence model
